Pathway figure: Signaling pathways activated by DMXAA
Paper: Activation of the Nucleotide Oligomerization Domain Signaling Pathway by the Non-bacterially Derived Xanthone Drug 5′6-Dimethylxanthenone-4-acetic Acid (Vadimezan). Guanjun Cheng, et al. J Biol Chem. 2010 Apr 2;285(14):10553-10562. PMC2856263, FIGURE 6
Automatic matches of the figure's words to Homo sapiens gene names (unchecked): NOD1, NOD2, TBK1, IRF3

Caption: Schematic diagram of signaling pathways activated by DMXAA. Previous work () has shown that DMXAA can activate TANK-binding kinase 1 to initiate IRF3 signaling. Our data indicate that DMXAA also activates NOD-like receptors NOD2 and NOD1 that interact with RICK to activate NF-κB signal pathways that regulate production of inflammatory cytokines/chemokines.
